# 11alpha-Hydroxy-9,15-dioxoprostanoate
KEGG compound C22454
Also called: 13,14-Dihydro-15-ketoprostaglandin E1

Properties:
  Formula: C20H34O5
  Exact mass: 354.2406
  Mol weight: 354.48

Reactions:
  11alpha-Hydroxy-9,15-dioxoprostanoate + NAD+ <=> (13E)-11alpha-Hydroxy-9,15-dioxoprost-13-enoate + NADH + H+ (R13041, EC 1.3.1.48)
  11alpha-Hydroxy-9,15-dioxoprostanoate + NADP+ <=> (13E)-11alpha-Hydroxy-9,15-dioxoprost-13-enoate + NADPH + H+ (R13042, EC 1.3.1.48)

Cross-references:
  CAS: 5094-14-4
  PubChem: 497619813
